# ADIPOR1+ADIPOR2
Organism: Homo sapiens
Identifier: complex of Q86V24_Q96A54

Regulation collected from pathway and interaction resources:
Signalling regulators without a cited paper, each acts on ADIPOR1+ADIPOR2: ADIPOQ [CellPhoneDB]

Intercellular roles and location: cell surface, extracellular, plasma membrane, plasma membrane transmembrane, receptor, transmembrane